Exchange and demand reactions in Staphylococcus epidermidis ATCC 12228
Subsystem of Genome-scale metabolic model of Staphylococcus epidermidis ATCC 12228 (BioModels MODEL2012220002), a genome-scale metabolic model of Staphylococcus epidermidis ATCC 12228. It holds 169 reactions.

Boundary reactions, extracellular space, both ways: D-Glucose; H2O; 2',3'-Cyclic AMP; 2',3'-Cyclic CMP; 2',3'-Cyclic GMP; 2',3'-Cyclic UMP; Meso-2,6-Diaminoheptanedioate; 2-Dehydro-D-gluconate; H+; 2-Phosphoglycolate; L-Leucine; L-Alanine; Chloride; L-Arabinose; L Arabinitol; 4-Aminobutanoate; Acetaldehyde; N-Acetyl-D-glucosamine; Choline; N-Acetylmuramate; Phosphate; Riboflavin; R Acetoin; Ammonium; 2-Oxoglutarate; L-Malate; D-Alanyl-D-alanine; D-Alanine; L-Glutamine; Glycine; L-Serine; L-Threonine; L-Arginine; Allantoin; Cys-Gly; Maltose; N-Acetyl-D-glucosamine(anhydrous)N-Acetylmuramic acid; D Arabinose; Fe3+; L-Lysine; Ornithine; L-Aspartate; Potassium; L-Proline; Beta-Alanine; Cellobiose; Calcium; 1,5-Diaminopentane; Catechol; Citrate; Magnesium; Mn2+; Co2+; Zinc; Succinate; Formate; CO2; Coprogen; Coprogen unloaded (no Fe(III)); L-Carnitine; Cu2+; Cu+; O2; L-Glutamate; Cytidine; Diacetyl; Deoxyribose; D-Serine; D-Galacturonate; Ethanolamine; D-Fructose 6-phosphate; Fe2+; Fe-enterobactin; Ferrioxamine-G-fe; Ferrioxamine-G; D-Fructose; Fumarate; D-Glucose 6-phosphate; D-Galactarate; Galactitol; D-Glucosamine 6-phosphate; D-Glucosamine; Reduced glutathione; D-Gluconate; D-Glucarate; D-Glucuronate; Glycerol 3-phosphate; D-Glyceraldehyde; Glycine betaine; Glycolate; Glycerol; Guanosine; Guanine; Hydrogen sulfide; L-Histidine; 4-Hydroxyphenylacetate; Hypoxanthine; Taurine; L-Isoleucine; Myo-Inositol; Lactose; L-Lactate; Maltohexaose; D-Mannose 6-phosphate; D-Mannose; Two linked disacharide pentapeptide murein units (uncrosslinked, middle of chain); Two disacharide linked murein units, pentapeptide crosslinked tetrapeptide (A2pm->D-ala) (middle of chain); Two disacharide linked murein units, pentapeptide corsslinked tripeptide (A2pm->A2pm) (middle of chain); Three linked disacharide pentapeptide murein units (uncrosslinked, middle of chain); Three disacharide linked murein units (pentapeptide crosslinked tetrapeptide (A2pm->D-ala) tetrapeptide corsslinked tetrapeptide (A2pm->D-ala)) (middle of chain); Two disacharide linked murein units, tetrapeptide corsslinked tetrapeptide (A2pm->D-ala) (middle of chain); Three disacharide linked murein units (tetrapeptide crosslinked tetrapeptide (A2pm->D-ala) & tetrapeptide corsslinked tetrapeptide (A2pm->D-ala)) (middle of chain); Two linked disacharide pentapeptide and tetrapeptide murein units (uncrosslinked, middle of chain); Two linked disacharide tetrapeptide murein units (uncrosslinked, middle of chain); Two linked disacharide tetrapeptide and tripeptide murein units (uncrosslinked, middle of chain); Two linked disacharide pentapeptide and tripeptide murein units (uncrosslinked, middle of chain); Melibiose; L-Methionine; L Methionine S oxide; L methionine R oxide; D-Mannitol; Molybdate; Undecaprenyl-diphospho-N-acetylmuramoyl-(N-acetylglucosamine)-L-ala-D-glu-meso-2,6-diaminopimeloyl-D-ala-D-ala; Undecaprenyl diphosphate; Methanesulfonate; Nicotinate; Nitrite; Nitrate; Nitric oxide; Uridine; L-Prolinylglycine; O-Phospho-L-serine; Putrescine; Sulfate; Urate; L-Valine; Raffinose; Ribitol; Spermidine; Urea; D-Ribose; Salmochelin-S4; Sulfite; Sulfur; Sucrose; Sulfoacetate; Thiamin; Thymidine; Trehalose; Thiosulfate.
Boundary reactions, extracellular space, both ways: Uracil; Xanthine; D-Xylose; Sodium; Nickel.
Boundary reactions, cytosol, leaves the system: P-Cresol; 5'-deoxyribose; Bis-molybdopterin guanine dinucleotide; Heme O; 4-hydroxy-5-methyl-3(2H)-furanone; Lipoate (protein bound); Siroheme.
Boundary reactions, extracellular space, leaves the system: Biotin; L-Cysteine; L-Phenylalanine; L-Asparagine; L-Tryptophan; L-Tyrosine; Nicotinamide.